PelG PelG (pelG, PA3058)

Organism: Pseudomonas aeruginosa PAO1
Location: Cytoplasmic Membrane
General function: single-species biofilm formation, extracellular polysaccharide biosynthetic process, polysaccharide transport

Gene Ontology:
Process: single-species biofilm formation; extracellular polysaccharide biosynthetic process; polysaccharide transport